# BioR regulon

Organism: Rhizobium sp. NGR234
Source: RegPrecise 3
Regulator type: Transcription factor
Regulation mode: repressor
Size: 5 genes in 1 operons
Method: comparative genomics reconstruction; positions are relative to the first gene's start codon

Regulated operons:
Operon bioB-bioF-bioD-bioA-bioZ
  Site: CTATAGATAA at -60 (score 4.4)
  bioB (NGR_c25140): Biotin synthase (EC 2.8.1.6)
  bioF (NGR_c25130): 8-amino-7-oxononanoate synthase (EC 2.3.1.47)
  bioD (NGR_c25120): Dethiobiotin synthetase (EC 6.3.3.3)
  bioA (NGR_c25110): Adenosylmethionine-8-amino-7-oxononanoate aminotransferase (EC 2.6.1.62)
  bioZ (NGR_c25100): Biotin synthesis protein bioZ

Biological process: Biotin biosynthesis
Regulator family: GntR/Others
Regulator locus tag: NGR_c05470
Regulog: BioR - Rhizobiales
